Regulon: scoC regulon
Species: Bacillus subtilis 168
Database: CoryneRegNet 7
Regulator gene: BSU_09990, transcriptional regulator of extracellular protease production, sporulation and bacilysin production (MarR family)

Targets (8):
Operon starting at BSU_11360
  - appD (BSU_11360), oligopeptide ABC transporter (ATP-binding protein): experimental (DBTBS), PMID 10383984
- ispA (BSU_24280), farnesyl diphosphate synthase: experimental (DBTBS), PMID 3121583
Operon starting at BSU_24600
  - sinI (BSU_24600), antagonist of SinR: site TATAATAAAGGTATATTGGAAAAAAA and ATCTGCAAAATAATATTTCAAGCTAACTTT, experimental (DBTBS), PMID 1906467, 11751836
- aprE (BSU_10300), serine alkaline protease (Ca(2+)-dependent subtilisin E): site AGTTTATTTTTCAGAATACTTTTATCATCA and TGATATACCTAAATAGAGATA and TACTAAAATATTATTCCATCTA and CTTTGAAAAAATATCACGATAATATC, experimental (DBTBS), PMID 4628743, 3082852, 2447063, 1906467
- epr (BSU_38400), extracellular serine protease: site AGACAGACCCGATAATAATCAGCGGCATG, experimental (DBTBS), PMID 16923912
- ispA (BSU_13190), intracellular serine protease: experimental (DBTBS), PMID 3121583
- nprE (BSU_14700), extracellular neutral metalloprotease: site GAATGCTAGTTTAATATAACAAT and CTTGATATTATTCAACAAAAACAAAC, experimental (DBTBS), PMID 4628743, 1906467
Operon starting at BSU_11430
  - oppA (BSU_11430), oligopeptide ABC transporter (binding lipoprotein): experimental (DBTBS), PMID 10383984
